CIR1
Type: protein
Organism: Homo sapiens
Identifier: Q86X95
Protein name: Corepressor of RBPJ and splicing regulator

Curated causal relations that act on it:
RBPJ (Recombining binding protein suppressor of hairless) up-regulates CIR1 by binding.
  Evidence (PMID 9874765; Homo sapiens): In the mechanism of cbf1-mediated repression, cbf1 binds to a unique corepressor cir. Targeting of cir to cbf1 is an important component of repression. Cir binds to histone deacetylase and to sap30 and serves as a linker between cbf1 and the histone deacetylase complex.